Biological upgrading of lignin by funneling depolymerized lignin aromatics toward value added products up and downstream of central metabolism
Production of itaconic acid from alkali pretreated lignin by dynamic two stage bioconversion. Joshua R. Elmore, et al. Nat Commun. 2021;12:2261. PMC8050072, F1

Solid colored and black arrows indicate known metabolic pathway steps for conversion of aromatic intermediates into central metabolites, with dotted black arrows indicating predicted metabolic pathway steps. Dotted gray lines indicate heterologous pathways to convert aromatic intermediates to value-added aromatic derivatives. Red boxed compounds are those whose production from deconstructed lignin have been demonstrated, including itaconate from this study. Acronyms used above: 4-HB (4-hydroxybenzoate), 3-MMA (3-methylmuconate), 2,5-PDCA (2,5-pyridinedicarboxylate), 2,4-PDCA (2,4-pyridinedicarboxylate), β-KA (β-ketoadipate), 2-HMSA (2-hydroxymuconate semialdehyde), 4-OMA (4-oxalomesaconate).
